Pathway figure: DDX3X in HIV-1 and SARS-CoV-2 infection
Paper: DDX3X and virus interactions: functional diversity and antiviral strategies. Shengming Ma, et al. Front Microbiol. 2025;16(NA). PMC12213741, F4
Candidate Homo sapiens genes, from OCR of the figure and alias matching: DDX3X, PLK1, G3BP1, TMPRSS2, C4B

Caption: Mechanisms of DDX3X in HIV-1 and SARS-CoV-2 infection. (A) DDX3X promotes viral replication by binding to IPS-1 and Tat, while host hsa-miR-181-5p downregulates its expression. Additionally, DDX3X facilitates phosphorylation of the viral envelope protein through PLK1 and activates the MAVS pathway to enhance viral propagation. (B) The SARS-CoV-2 N protein interacts with DDX3X to suppress its helicase activity and block IFN-β signaling by disrupting its interaction with IPS-1. Conversely, DDX3X resolves G-quadruplex structures in the TMPRSS2 promoter to promote transcription, and pharmacological inhibitors targeting DDX3X reduce TMPRSS2 expression, thereby inhibiting viral entry
